# Nax cation channel complex, SCN3B-SCN4B variant
Type: complex
Organism: Homo sapiens
Identifier: SIGNOR-C584
Members: SCN7A, SCN4B, SCN3B

Targets:
- Nax cation channel complex, SCN3B-SCN4B variant (complex) up-regulates the quantity of sodium(1+) (chemical) by relocalization. PMID 26042603